References for The Plasmodium Early Transcribed Ring Stage Membrane Protein (ETRAMP) Family (TC 9.B.19)
============================================================

Currà, C., M. Di Luca, L. Picci, C. de Sousa Silva Gomes dos Santos, I. Siden-Kiamos, T. Pace, and M. Ponzi. (2013). The ETRAMP family member SEP2 is expressed throughout Plasmodium berghei life cycle and is released during sporozoite gliding motility. PLoS One 8: e67238.
MacKellar, D.C., A.M. Vaughan, A.S. Aly, S. DeLeon, and S.H. Kappe. (2011). A systematic analysis of the early transcribed membrane protein family throughout the life cycle of Plasmodium yoelii. Cell Microbiol 13: 1755-1767.
Vignali, M., A. McKinlay, D.J. LaCount, R. Chettier, R. Bell, S. Sahasrabudhe, R.E. Hughes, and S. Fields. (2008). Interaction of an atypical Plasmodium falciparum ETRAMP with human apolipoproteins. Malar J 7: 211.